Compound: p-Methoxystilbene
KEGG compound C14679
Also called: 1-(p-Methoxyphenyl)-2-phenylethene

Properties:
Formula: C15H14O
Exact mass: 210.1045
Mol weight: 210.2711

Classification:
Lipids > PK  Polyketides > PK13 Aromatic polyketides > PK1309 Diphenyl ethers, biphenyls, dibenzyls and stilbenes

Cross-references:
CAS: 1142-15-0
PubChem: 17395678
ChEBI: 35094
LIPIDMAPS: LMPK13090021
NIKKAJI: J101.823J
